A drug

Properties
- Type: Monoclonal antibody

Efficacy
- Diagnostic, Radioactive agent, Anti-CEA antibody

Targets
- CEACAM
- MUC1 (CD227)

The drug described above: Technetium Tc 99m arcitumomab (USP)
KEGG drug D06028

Classification
- Anatomical Therapeutic Chemical (ATC) classification > V VARIOUS > V09 DIAGNOSTIC RADIOPHARMACEUTICALS > V09I TUMOUR DETECTION > V09IA Technetium (99mTc) compounds > V09IA06 Technetium (99mTc) arcitumomab
- Target-based classification of drugs > Cell surface molecules and ligands > Cell adhesion molecules: Ig superfamiy > CAMs > CEACAM
- Target-based classification of drugs > Cell surface molecules and ligands > Other cell surface molecules > CD molecules > MUC1 (CD227)

Comment
- ATC code: V09IA06

Cross-references
- PubChem: 47207686
